# alpha-humulene 10-hydroxylase
EC 1.14.14.113
Class: Oxidoreductases > Acting on paired donors, with incorporation or reduction of molecular oxygen > With reduced flavin or flavoprotein as one donor, and incorporation of one atom of oxygen into the other donor
Systematic name: alpha-humulene,[reduced NADPH---hemoprotein reductase]:oxygen 10-oxidoreductase
Also called: CYP71BA1

## Reaction
  alpha-humulene + O2 + [reduced NADPH---hemoprotein reductase] = 10-hydroxy-alpha-humulene + [oxidized NADPH---hemoprotein reductase] + H2O

## Reactions in KEGG
  Humulene + Oxygen + [Reduced NADPH---hemoprotein reductase] <=> 10-Hydroxy-alpha-humulene + [Oxidized NADPH---hemoprotein reductase] + H2O (R09934)

## Substrates
  alpha-humulene; O2; [reduced NADPH---hemoprotein reductase]

## Products
  10-hydroxy-alpha-humulene; [oxidized NADPH---hemoprotein reductase]; H2O

## Comment
  A cytochrome P-450 (heme-thiolate) protein. The recommended numbering of humulene gives 10-hydroxy-alpha-humulene as the product rather than 8-hydroxy-alpha-humulene as used by the reference. See {iupac/sectionF/index::Section F: Natural Product Nomenclature}.

## Orthologs
  alpha-humulene 10-hydroxylase (CYP71BA1, K21717)

## History
  EC 1.14.14.113 created 2012 as EC 1.14.13.150, transferred 2018 to EC 1.14.14.113

## References
  Yu F et al. Zingiber zerumbet CYP71BA1 catalyzes the conversion of alpha-humulene to 8-hydroxy-alpha-humulene in zerumbone biosynthesis. Cell Mol Life Sci 68:1033-40 (2011) PMID:20730551
